MNXR155200: Choline phospho transferase(C16:0,C20:4)

Reaction: Diacylglycerol(plasmodium,C16:0,C20:4) + CDP-choline = Phosphatidyl choline(plasmodium,C16:0,C20:4) + CMP
Not balanced or not checked.

The same reaction in each source database:
- BiGG CEPTC_16_0_20_5 (Choline phospho transferase(C16:0,C20:4)): CMP C9H12N3O8P + H+ + Phosphatidyl choline(plasmodium,C16:0,C20:4) = CDPcholine C14H25N4O11P2 + Diacylglycerol(plasmodium,C16:0,C20:4)
